Regulon: Lysine regulon
Organism: Clostridium hiranonis DSM 13275
Source: RegPrecise 3
Regulator type: RNA regulatory element
Size: 7 genes in 3 operons
Method: comparative genomics reconstruction; positions are relative to the first gene's start codon
Biological process: Lysine biosynthesis
Effector: Lysine
Regulator family: RF00168
Regulog: Lysine - Clostridiaceae

Regulated operons:
Operon asd-dapA-dapB-dapD
  Element: TAACCTGCGTAGAGG... at -393 (score 88.9)
  asd (CLOHIR_00818): Aspartate-semialdehyde dehydrogenase (EC 1.2.1.11)
  dapA (CLOHIR_00817): Dihydrodipicolinate synthase (EC 4.2.1.52)
  dapB (CLOHIR_00816): Dihydrodipicolinate reductase (EC 1.3.1.26)
  dapD (CLOHIR_00815): 2,3,4,5-tetrahydropyridine-2,6-dicarboxylate N-acetyltransferase (EC 2.3.1.89)
Operon lysW
  Element: TAAATGATAGAGGCG... at -275 (score 94.3)
  lysW (CLOHIR_01339): Predicted lysine transporter, NhaC family
Operon lysC-lysA
  Element: ACCAAGGTAGAGGCG... at -300 (score 81.7)
  lysC (CLOHIR_01388): Aspartokinase (EC 2.7.2.4)
  lysA (CLOHIR_01389): Diaminopimelate decarboxylase (EC 4.1.1.20)
